One subsystem of iJB785, a genome-scale metabolic model of Synechococcus elongatus PCC 7942: 6 reactions and 8 genes.

reaction | equation | compartment | EC | gene rule | PMID
Aspartate transaminase | 2-Oxoglutarate + L-Aspartate <-> L-Glutamate + Oxaloacetate | cytosol | 2.6.1.1 | SYNPCC7942_RS12930 | -
Glutamine synthetase | ATP + L-Glutamate + Ammonium -> ADP + L-Glutamine + H+ + Phosphate | cytosol | 6.3.1.2 | SYNPCC7942_RS00860 or SYNPCC7942_RS11670 or SYNPCC7942_RS10955 | -
Glutamate synthase (ferredoxin) | 2-Oxoglutarate + 2 Reduced ferredoxin + L-Glutamine + 2 H+ -> 2 Oxidized ferredoxin + 2 L-Glutamate | cytosol | - | SYNPCC7942_RS04585 | -
L-aspartate oxidase (oxaloacetate forming) | H2O + H+ + Iminoaspartate -> Ammonium + Oxaloacetate | cytosol | - | SYNPCC7942_RS09540 | -
L-alanine dehydrogenase | L-Alanine + H2O + NAD+ <-> H+ + NADH + Ammonium + Pyruvate | cytosol | 1.4.1.1 | SYNPCC7942_RS08945 | -
Serine-pyruvate aminotransferase | Pyruvate + L-Serine <-> L-Alanine + Hydroxypyruvate | cytosol | 2.6.1.51 | SYNPCC7942_RS10975 | -

Subsystem: Amino acid metabolism: Alanine, Aspartate and Glutamate metabolism